NAIP (Homo sapiens): relations recorded in Comparative Toxicogenomics Database
Gene-to-gene relations here were derived automatically, often by joining two papers through a shared chemical. They need not mean that one gene acts on the other.

NAIP has its expression controlled by NOG [PMID 27188386].
NAIP is affected by 17beta-estradiol [PMID 31614463]; 2,2',4,4'-Tetrabromodiphenyl ether [PMID 31675489]; 2,4-dibromophenyl 2,4,6-tribromophenyl ether [PMID 31675489]; 3,3',5,5'-tetrabromobisphenol A [PMID 31675489]; 3-iodobenzyl-5'-N-methylcarboxamidoadenosine [PMID 16088125]; 4,4'-sulfonyldiphenol [PMID 33312107]; 5-fluorouracil [PMID 16101138]; Arsenic [PMID 33736254]; CGP 52608 [PMID 28238834]; Lactic Acid [PMID 30851411]; Resveratrol [PMID 12002526, 12569576, 23452621]; aflatoxin B1 [PMID 22100608, 27153756]; benzo[a]pyrene [PMID 20064835]; bisphenol A [PMID 25181051, 31675489, 33312107]; bisphenol F [PMID 33312107]; bortezomib [PMID 25913414]; butanal [PMID 26079696]; cisplatin [PMID 11911975]; copper(II) sulfate [PMID 19549813]; curcumin [PMID 15911101, 17671737, 19250217, 23452621]; cyclophosphamide [PMID 16322899]; decabromodiphenyl ether [PMID 31675489]; dioxygen [PMID 23452621]; dorsomorphin [PMID 27188386]; doxorubicin [PMID 15911101, 16322899, 17521628].
NAIP is affected by entinostat [PMID 26272509, 27188386]; genistein [PMID 23452621]; hexadecanoic acid [PMID 33736254]; hydrogen peroxide [PMID 20044591]; nickel atom [PMID 23195993]; paraquat [PMID 18836921]; pinostrobin [PMID 37777166]; succimer [PMID 26378955]; trichostatin A [PMID 24935251]; uranium atom [PMID 15672453]; valproic acid [PMID 23179753, 28001369]; zoledronic acid [PMID 19036117].
NAIP is in a complex with RORA.